# 7-cyano-7-deazaguanine synthase
EC 6.3.4.20
Class: Ligases > Forming carbon-nitrogen bonds > Other carbon-nitrogen ligases
Systematic name: 7-carboxy-7-carbaguanine:ammonia ligase (AMP-forming)
Also called: preQ0 synthase; 7-cyano-7-carbaguanine synthase; queC (gene name); toyM (gene name); 7-carboxy-7-carbaguanine:ammonia ligase (ADP-forming)

Reaction
- 2 ATP + NH3 + 7-carboxy-7-carbaguanine = 2 AMP + 2 diphosphate + 7-cyano-7-carbaguanine (overall reaction)
- (1a) ATP + 7-carboxy-7-carbaguanine = diphosphate + 7-carboxyadenylyl-7-carbaguanine
- (1b) NH3 + 7-carboxyadenylyl-7-carbaguanine = AMP + 7-amido-7-carbaguanine
- (1c) ATP + 7-amido-7-carbaguanine = diphosphate + 7-iminomethyladenylyl-7-carbaguanine
- (1d) 7-iminomethyladenylyl-7-carbaguanine = AMP + 7-cyano-7-carbaguanine

Reactions in KEGG
- 2 ATP + Ammonia + 7-Carboxy-7-carbaguanine <=> 2 AMP + 2 Diphosphate + 7-Cyano-7-carbaguanine (R09978)

Substrates
- ATP; NH3; 7-carboxy-7-carbaguanine; 7-carboxyadenylyl-7-carbaguanine; 7-amido-7-carbaguanine; 7-iminomethyladenylyl-7-carbaguanine

Products
- AMP; diphosphate; 7-cyano-7-carbaguanine; 7-carboxyadenylyl-7-carbaguanine; 7-amido-7-carbaguanine; 7-iminomethyladenylyl-7-carbaguanine

Pathways
- Folate biosynthesis (map00790)
- Metabolic pathways (map01100)

Comment
- Binds Zn2+. The enzyme is found in bacteria and archaea.

Orthologs
- 7-cyano-7-deazaguanine synthase (queC, K06920): E. coli queC

History
- EC 6.3.4.20 created 2012, modified 2025

References
- McCarty RM et al. The deazapurine biosynthetic pathway revealed: in vitro enzymatic synthesis of PreQ(0) from guanosine 5'-triphosphate in four steps. Biochemistry 48:3847-52 (2009) PMID:19354300
- Cicmil N and Huang RH. Crystal structure of QueC from Bacillus subtilis: an enzyme involved in preQ1 biosynthesis. Proteins 72:1084-8 (2008) PMID:18491386
- Nelp MT and Bandarian V. A Single Enzyme Transforms a Carboxylic Acid into a Nitrile through an Amide Intermediate. Angew Chem Int Ed Engl 54:10627-9 (2015) PMID:26228534
